Molybdopterin biosynthesis in Shouchella clausii (strain KSM-K16) (Alkalihalobacillus clausii)

Class: Cofactor biosynthesis

Member: Cyclic pyranopterin monophosphate synthase, gene moaC (ABC0891), UniProt Q5WJM5, EC 4.6.1.17
  (8S)-3',8-cyclo-7,8-dihydroguanosine 5'-triphosphate = cyclic pyranopterin phosphate + diphosphate [RHEA:49580]
  Function: Catalyzes the conversion of (8S)-3',8-cyclo-7,8-dihydroguanosine 5'-triphosphate to cyclic pyranopterin monophosphate (cPMP).
  Evidence for the pathway: by sequence model
